Organism: Nitrobacter winogradskyi (strain ATCC 25391 / DSM 10237 / CIP 104748 / NCIMB 11846 / Nb-255)

Sub-pathway: AMP from IMP
Step 1 of 2: Adenylosuccinate synthetase, gene purA (Nwi_2965), UniProt Q3SNC6, EC 6.3.4.4
  IMP + L-aspartate + GTP = N(6)-(1,2-dicarboxyethyl)-AMP + GDP + phosphate + 2 H(+) [RHEA:15753]
  Cofactors: Mg(2+)
  Location: Cytoplasm
  Function: Plays an important role in the de novo pathway of purine nucleotide biosynthesis. Catalyzes the first committed step in the biosynthesis of AMP from IMP.
  Evidence for the pathway: by sequence model

Pathway: AMP biosynthesis via de novo pathway (purine metabolism) in Nitrobacter winogradskyi (strain ATCC 25391 / DSM 10237 / CIP 104748 / NCIMB 11846 / Nb-255).
